Type: synthetic organic

Targets:
- activin A receptor type IL [ACVRL1] (inhibitor, inhibition; pIC50 7.3; human; PMID 25700704)
- mechanistic target of rapamycin kinase [MTOR] (inhibitor, inhibition; pIC50 8.4; human; PMID 25700704)
- phosphatidylinositol-4,5-bisphosphate 3-kinase catalytic subunit alpha [PIK3CA] (inhibitor, inhibition; pIC50 8.7; human; PMID 25700704)
- phosphatidylinositol-4,5-bisphosphate 3-kinase catalytic subunit beta [PIK3CB] (inhibitor, inhibition; pIC50 6.8; human; PMID 25700704)
- phosphatidylinositol-4,5-bisphosphate 3-kinase catalytic subunit delta [PIK3CD] (inhibitor, inhibition; pIC50 8.4; human; PMID 25700704)
- phosphatidylinositol-4,5-bisphosphate 3-kinase catalytic subunit gamma [PIK3CG] (inhibitor, inhibition; pIC50 6.7; human; PMID 25700704)

Ligand: panulisib